FADD: innate immunity interactions
Curated in InnateDB. Organism: Homo sapiens.

CASP10 physically interacts with FADD (physical interaction). pull down, PMID 9045686; two hybrid, PMID 16585540; fluorescent resonance energy transfer, PMID 11717445; pull down, PMID 9228018; two hybrid, PMID 15069192; pull down, PMID 20829884
CASP8 physically interacts with FADD (physical interaction). gst pull down, PMID 9774341; coimmunoprecipitation, mononuclear cell, peripheral blood, PMID 17047155; fluorescent resonance energy transfer, kidney cell line, PMID 16410793; anti tag coimmunoprecipitation, kidney cell line, PMID 16410793; anti tag coimmunoprecipitation, kidney cell line, PMID 12220669; two hybrid, PMID 8681376; two hybrid, PMID 12107169; pull down, PMID 9228018; two hybrid, PMID 15782135; pull down, PMID 21785459; two hybrid, PMID 21988832; pull down, PMID 20829884; coimmunoprecipitation, PMID 12220669
CFLAR physically interacts with FADD (physical interaction). coimmunoprecipitation, monocyte, histiocytic lymphoma cell, PMID 17047155; anti tag coimmunoprecipitation, kidney cell line, PMID 12220669; two hybrid, PMID 9326610; pull down, PMID 9228018; two hybrid, PMID 9228018; affinity chromatography technology, PMID 9326610; coimmunoprecipitation, PMID 12220669; pull down, PMID 20829884
Complex of 3 interactors (physical association). anti bait coimmunoprecipitation, epithelial cell, lung cancer cell line, PMID 22421964
Complex of 3 interactors (physical association). anti tag coimmunoprecipitation, epithelial cell, embryonic kidney cell line, PMID 21183682
Complex of 3 interactors (physical association). anti tag coimmunoprecipitation, kidney cell line, PMID 9208847
Complex of 4 interactors (physical association). anti bait coimmunoprecipitation, epithelial cell, lung cancer cell line, PMID 22421964
Complex of 5 interactors (physical association). anti bait coimmunoprecipitation, epithelial cell, lung cancer cell line, PMID 22421964
Complex of 5 interactors (physical association). anti bait coimmunoprecipitation, lymphocyte, PMID 15993755
Complex of 5 interactors (physical association). coimmunoprecipitation, monocyte, histiocytic lymphoma cell, PMID 15357952
Complex of 8 interactors (physical association). anti bait coimmunoprecipitation, epithelial cell, lung cancer cell line, PMID 22421964
EZR interacts with FADD (physical association). anti tag coimmunoprecipitation, epithelial cell, embryonic kidney cell line, PMID 21183682; affinity chromatography technology, PMID 21183682; proximity ligation assay, PMID 25241761
FADD interacts with DAP3 (physical association). coimmunoprecipitation, kidney cell line, PMID 15302871; affinity chromatography technology, PMID 11376335
FADD interacts with PRKCZ (physical association). anti bait coimmunoprecipitation, myoblast, acute myeloid leukemia cell line, PMID 11739185; affinity chromatography technology, PMID 11739185
FADD interacts with TANK (physical association). anti bait coimmunoprecipitation, epithelial cell, cervical cancer cell line, PMID 21419663
FADD interacts with TRADD (physical association). two hybrid, PMID 11464215; two hybrid, PMID 8565075; two hybrid, PMID 12107169; two hybrid, PMID 15761471; two hybrid, PMID 11112409; coimmunoprecipitation, PMID 12796506
FADD physically interacts with ATG5 (physical interaction). two hybrid, PMID 15778222; pull down, PMID 15778222; anti tag coimmunoprecipitation, kidney cell line, PMID 15778222; coimmunoprecipitation, epithelial cell, cervical cancer cell line, PMID 15778222
FADD physically interacts with DEDD (physical interaction). anti tag coimmunoprecipitation, kidney cell line, PMID 17193921; pull down, PMID 9774341
FADD physically interacts with FADD (physical interaction). gst pull down, PMID 9774341; anti tag coimmunoprecipitation, kidney cell line, PMID 16762833; fluorescent resonance energy transfer, kidney cell line, PMID 16410793; anti tag coimmunoprecipitation, T cell, T-lymphocyte cell line, PMID 16410793
FADD physically interacts with FAS (physical interaction). anti tag coimmunoprecipitation, PMID 16498403; unspecified method, PMID 10196099; two hybrid, PMID 7538907; coimmunoprecipitation, B cell, B-cell acute lymphoblastic leukemia cell, PMID 9880544; gst pull down, T cell, T-lymphocyte cell line, PMID 12721308; anti tag coimmunoprecipitation, T cell, T-lymphocyte cell line, PMID 16762833; anti tag coimmunoprecipitation, kidney cell line, PMID 16410793; two hybrid, PMID 11464215; pull down, PMID 8967952; pull down, PMID 7538907; two hybrid, PMID 12107169; fluorescent resonance energy transfer, PMID 20935634; mass spectrometry studies of complexes, PMID 20935634; anti bait coimmunoprecipitation, PMID 21713032; coimmunoprecipitation, PMID 15383280; coimmunoprecipitation, PMID 15665818; molecular sieving, PMID 19118384
FADD physically interacts with IRAK1 (physical interaction). anti tag coimmunoprecipitation, kidney cell line, PMID 17785432; coimmunoprecipitation, kidney cell line, PMID 17785432
FADD physically interacts with Irak1 (physical interaction). coimmunoprecipitation, embryonic fibroblast cell line, PMID 17785432
FADD physically interacts with RAP1A (physical interaction). antibody array, umbilical vein endothelial cell line, PMID 15207703
FADD physically interacts with TNFSF10 (physical interaction). anti tag coimmunoprecipitation, colonic cancer cell line, PMID 10894161; coimmunoprecipitation, epithelial cell, connective tissue, PMID 16227629
FADD physically interacts with TNFSF10 (physical interaction; TNFSF10 dna). anti tag coimmunoprecipitation, colonic cancer cell line, PMID 10894161; coimmunoprecipitation, epithelial cell, connective tissue, PMID 16227629
MAVS physically interacts with FADD (physical interaction). anti tag coimmunoprecipitation, kidney cell line, PMID 16127453; anti tag coimmunoprecipitation, kidney cell line, PMID 18207245; coimmunoprecipitation, PMID 16127453
MIR155 interacts with FADD (transcriptional regulation; MIR155 rna, FADD rna). enzymatic study, embryonic kidney cell line, PMID 17911593
MYD88 physically interacts with FADD (physical interaction). anti tag coimmunoprecipitation, kidney cell line, PMID 17785432; coimmunoprecipitation, endothelial cell, microvascular endothelial cell, PMID 17785432; two hybrid, PMID 21988832
RIPK1 interacts with FADD (physical association). anti tag coimmunoprecipitation, epithelial cell, embryonic kidney cell line, PMID 21183682; affinity chromatography technology, PMID 21620750; affinity chromatography technology, PMID 21183682; affinity chromatography technology, PMID 21052097; affinity chromatography technology, PMID 19373245; affinity chromatography technology, PMID 22848449; affinity chromatography technology, PMID 21458669; affinity chromatography technology, PMID 22864571; affinity chromatography technology, PMID 23972990; affinity chromatography technology, PMID 24577083
RIPK1 physically interacts with FADD (physical interaction). coimmunoprecipitation, epithelial cell, connective tissue, PMID 16227629; two hybrid, PMID 16585540; two hybrid, PMID 11464215; pull down, PMID 21737329; two hybrid, PMID 11854271
TNFRSF10A physically interacts with FADD (physical interaction). coimmunoprecipitation, B cell, B-lymphoblastoid cell line, PMID 10894161; two hybrid, PMID 15452120; anti tag coimmunoprecipitation, epithelial cell, cervical cancer cell line, PMID 15452120
TNFRSF10B physically interacts with FADD (physical interaction). gst pull down, T cell, T-lymphocyte cell line, PMID 12721308; two hybrid, PMID 15452120; anti tag coimmunoprecipitation, epithelial cell, cervical cancer cell line, PMID 15452120
TRADD interacts with FADD (physical association). experimental interaction detection, PMID 8565075; anti tag coimmunoprecipitation, epithelial cell, embryonic kidney cell line, PMID 21183682; affinity chromatography technology, PMID 8565075; affinity chromatography technology, PMID 12911633; affinity chromatography technology, PMID 21724995; affinity chromatography technology, PMID 12796506; affinity chromatography technology, PMID 24686082; anti tag coimmunoprecipitation, PMID 23955153
TRIM21 interacts with FADD (physical association). anti tag coimmunoprecipitation, epithelial cell, embryonic kidney cell line, PMID 21183682; affinity chromatography technology, PMID 21183682